SynGO synapse annotation of L1cam
GO-CAM causal activity model. Organism: Mus musculus.
Rationale: Fig. 2: An RNAi screen for cell surface molecules expressed in neocortical pyramidal neurons (PyNs) identifies L1CAM as a regulator for the formation of synapses by GABAergic Chandelier Cells on the axon initial segment (AIS) of pyramidal cells. Panel B depicts the quantification of the process. Fig. 3: Using in utero electroporation of knockdown constructs it is shown that downregulation of L1CAM in PyNs reduces the innervation of the AIS by Chandelier cells. This can be rescued by overexpression of human L1CAM. Fig. 5: L1CAM expression im PyNs is required not only for the formation but also for the maintenance of axo-axonal synapses as shown by the induction of L1CAM knockdown at postnatal day 28 and analysis at day P40 (panels L-O). In additon, Fig. 6 shows that localization of L1CAM depends on the presence of Ankyrin G.. Experimental description: Temporal expression profile of endogenous L1CAM at the AIS of PyNs in LII of somatosensory cortex from CD1 mice (Legend to Fig. 5/p.366).

Annotated activities:
1. activity of L1cam [RNAi, confocal microscopy, immunodetection assay, knockout, over expression analysis: PMID 30846310]
   part of: regulation of synapse assembly (occurs in GABA-ergic synapse (part of neocortex)) [PMID 30846310]

Gene products: L1cam